A pathway in Mus musculus.

Interactions (the order is not curated; it follows the arrows of the diagram):
1. H⁺ -> OGR1 (Gpr68)
2. OGR1 (Gpr68) -> Osteoclast activation
3. IFN-b (Ifnb1) -> Type 1 interferon receptor (Ifnar1)
4. OPG (Tnfrsf11b) -| RANK ligand (Tnfsf11)
5. RANK ligand (Tnfsf11) -> RANK (Tnfrsf11a)

Also drawn, without a connecting line: PDGFB; TRPV (Trpv5); H+ ATPase (Atp6v1g1); b3 integrin (Itgb3); Na+/H+ transporter (Slc9a1); Osteopontin (Spp1); Pi; Ca²⁺

Genes and proteins (14): Tnfrsf11b, Pdgfb, Trpv5, Tnfsf11, Acp5, Ifnb1, Slc9a1, Atp6v1g1, Tnfrsf11a, Ifnar1, Itgb3, Ctsk, Gpr68, Spp1

Metabolites: H⁺, Pi, Ca²⁺, Na⁺

This is the pathway: Osteoclast signaling
Mus musculus pathway, WikiPathways WP454
Classified as: signaling pathway pertinent to development

Diagram labels: PDGF-BB complex; Osteoclast; Bone